Reaction: acetyl-CoA + (S)-1-aminoethylphosphonate = [(1S)-1-acetamidoethyl]phosphonate + CoA
Mass and charge balanced.

The same reaction in each source database:
- MetaCyc: [(S)-1-aminoethyl]phosphonate + acetyl-CoA => [(1S)-1-acetamidoethyl]phosphonate + coenzyme A + H+
- Rhea: (S)-1-aminoethylphosphonate + acetyl-CoA = [(1S)-1-acetamidoethyl]phosphonate + CoA
- ModelSEED: Acetyl-CoA + [(S)-1-aminoethyl]phosphonate = CoA + [(1S)-1-acetamidoethyl]phosphonate

Names: (aminoalkyl)phosphonate N-acetyltransferase
EC numbers: 2.3.1.280 ((aminoalkyl)phosphonate N-acetyltransferase)
Source identifiers: MetaCyc RXN-17960, Rhea 51432, ModelSEED rxn43248
MetaNetX MNXR121300
